KCNB1
Organism: Homo sapiens

Complexes listed under this subunit:
1. KCNB1 x5 [PDB; PDB:7spd, PDB:9o13, PDB:9o11, PDB:9o12, PDB:9o10, PDB:7re5]
2. Potassium channel complex (KCNB1, KCNE2): KCNB1, KCNE2 [CORUM; PMID 19219384]
3. Potassium channel complex (KCNB1, KCNE1): KCNE1, KCNB1 [CORUM; PMID 19219384]